Organism: Oncorhynchus keta
Specific function: L-rhamnose binding lectin. Has hemagglutinating activity towards rabbit erythrocytes, but not human type B erythrocytes. Hemagglutinating activity is inhibited by smooth-type lipopolysaccharide (LPS) from K.pneumoniae, E.coli K-235, S.flexneri 1A, A.salmonicida and S.minnesota and rough-type LPS from S.flexneri, but not by rough-type LPS from E.coli K12 and E.coli EH100. Agglutinates E.coli K12 and B.subtilis.
Domains: Gal_Lectin (PF02140)

Associated metabolites
Lipopolysaccharide

Gene Ontology
Cellular component: cortical granule; perivitelline space; germinal vesicle; extracellular space; internal side of plasma membrane
Molecular function: rhamnose binding; melibiose binding; galactose binding

Protein: L-rhamnose-binding lectin CSL1 (UniProt P86177, HMDBP13772)